MNXR191558: reaction in the MetaNetX namespace

Reaction: N,N-diethylethanamine oxide (MNXM1112450) + NADP(+) (MNXM5) + H2O (WATER) = H(+) (MNXM1) + O2 (MNXM735438) + NADPH (MNXM738702) + triethylamine (MNXM87917)
Mass and charge balanced.
Compounds:
- N,N-diethylethanamine oxide (MNXM1112450; seedM:cpd33094), C6H15NO, charge 0, SMILES CC[N+]([O-])(CC)CC
- NADP(+) (MNXM5; chebi:58349), C21H25N7O17P3, charge -3, SMILES NC(=O)C1=CC=C[N+]([C@@H]2O[C@H](COP(=O)([O-])OP(=O)([O-])OC[C@H]3O[C@@H](N4C=NC5=C4N=CN=C5N)[C@H](OP(=O)([O-])[O-])[C@@H]3O)[C@@H](O)[C@H]2O)=C1
- H2O (WATER; mnx:WATER), H2O, charge 0, SMILES [H]O[H]
- H(+) (MNXM1; mnx:PROTON), H, charge 1, SMILES [H+]
- O2 (MNXM735438; chebi:15379), O2, charge 0, SMILES O=O
- NADPH (MNXM738702; chebi:57783), C21H26N7O17P3, charge -4, SMILES NC(=O)C1=CN([C@@H]2O[C@H](COP(=O)([O-])OP(=O)([O-])OC[C@H]3O[C@@H](N4C=NC5=C4N=CN=C5N)[C@H](OP(=O)([O-])[O-])[C@@H]3O)[C@@H](O)[C@H]2O)C=CC1
- triethylamine (MNXM87917; chebi:35026), C6H15N, charge 0, SMILES CCN(CC)CC

The same reaction in each source database:
- ModelSEED rxn44758: NADPH + O2 + Triethylamine = H2O + NADP + N,N-diethylethanamine oxide
